MNXR171014: 8-epi-inunolide synthase

Reaction: reduced [NADPH--hemoprotein reductase] (MNXM1090405) + germacra-1(10),4,11(13)-trien-12-oate (MNXM1830) + O2 (MNXM735438) = oxidized [NADPH--hemoprotein reductase] (MNXM1090406) + 8-epi-inunolide (MNXM746735) + 2 H2O (WATER)
Not balanced or not checked.
Compounds:
- reduced [NADPH--hemoprotein reductase] (MNXM1090405; rheaG:11964)
- germacra-1(10),4,11(13)-trien-12-oate (MNXM1830; chebi:61301), C15H21O2, charge -1, SMILES C=C(C(=O)[O-])[C@H]1C/C=C(\C)CC/C=C(\C)CC1
- O2 (MNXM735438; chebi:15379), O2, charge 0, SMILES O=O
- oxidized [NADPH--hemoprotein reductase] (MNXM1090406; rheaG:11965)
- 8-epi-inunolide (MNXM746735; chebi:142470), C15H20O2, charge 0, SMILES C=C1C(=O)O[C@H]2C/C(C)=C/CC/C(C)=C/C[C@H]12
- H2O (WATER; mnx:WATER), H2O, charge 0, SMILES [H]O[H]
EC numbers: 1.14.14.170 (8-epi-inunolide synthase)

The same reaction in each source database:
- Rhea 57968: germacra-1(10),4,11(13)-trien-12-oate + reduced [NADPH--hemoprotein reductase] + O2 = 8-epi-inunolide + oxidized [NADPH--hemoprotein reductase] + 2 H2O
